SynGO synapse annotation of Lrp1
Organism: Mus musculus
Type: Gene Ontology causal activity model
Rationale: Figure 2b: confocal imaging of immunofluorescence labeling for LRP1, Synaptophysin (SYP) and PSD-95 (DLG4) in cultured cortical neurons from mice showed partial localization of LRP1 to the postsynapse. Figure 2c: immunogold EM for LRP1 in CA1 region of the hippocampus showed particles in the postsynapse, including some at the PSD membrane, whereas no presynaptic localization was observed. Immunogold particles were also found on intracellular membranes, such as lysosomes and endosomes of dendritic compartments. Note that LRP1 was also detected in astrocytes (Fig. 1). Figure 2d: Biochemical analysis of synaptosomes and PSD fractions prepared from cortices of adult LRP1-expressing mice showed the presence of LRP1 in the postsynaptic density, from where it was partly co-purified with PSD-95 and NMDA receptor subunits (Fig. 2D). Figure 2e: LRP1 could be co-precipitated with PSD-95 and the NMDA receptor subunits GluN1, GluN2A, and GluN2B (Fig. 2E, a-c) in immunoprecipitation experiments from soluble synaptosomal membrane preparations.. Experimental description: M&M: "Primary cortical neurons were prepared from E15-E16 mouse embryos as described " antibody: "rabbit polyclonal antibody against a C-terminal epitope of LRP1" PMID:3266596
Gene products: Lrp1

Annotated activities:
1. activity of Lrp1 [PMID 23760271]
   occurs in: postsynaptic density membrane (part of glutamatergic synapse (part of hippocampal formation)) [PMID 23760271]